# NCOA5
Organism: Homo sapiens
Identifier: Q9HCD5
Protein name: Nuclear receptor coactivator 5

Regulation collected from pathway and interaction resources:
- Binding partners, no direction known: HTATIP2 [BioGRID, HINT, HPRD; PMID 15073177, 33961781]

Intercellular roles and location: ecm, intracellular